MIR3936HG (Homo sapiens): relations recorded in Comparative Toxicogenomics Database

MIR3936HG is affected by acrylamide [PMID 32763439]; sodium arsenite [PMID 34032870]; sunitinib [PMID 31533062].